APC-dependent role of CtBP in the Wnt/ Beta-catenin pathway
CtBP- an emerging oncogene and novel small molecule drug target: Advances in the understanding of its oncogenic action and identification of therapeutic inhibitors. M. Michael Dcona, et al. Cancer Biol Ther. 2017;18(6):379-391. PMC5536941, F3

APC-dependent role of CtBP in the Wnt/ β-catenin pathway. In the presence of normal APC (APC-FL; left), CtBP participates in the destruction complex to sequester β-catenin (B-cat) and target it for proteasomal degradation. With mutant APC (APC-Mut/trunc; right), CtBP facilitates oligomerization and cytoplasmic sequestration of APC, promoting β-catenin release to the nucleus to induce downstream TCF/LEF mediated cell signaling, in which CtBP also plays a direct role as a coactivator at TCF target genes.

Candidate Homo sapiens genes, from OCR of the figure and alias matching: APC, LRP6, LRP5, CCND1
Candidate Mus musculus genes, from OCR of the figure and alias matching: Apc, Lrp6, Lrp5, Myc, Ccnd1
